Pathway figure: Estetrol and Mammary Gland: Friends or Foes?
Paper: Estetrol and Mammary Gland: Friends or Foes?. Anne Gallez, et al. J Mammary Gland Biol Neoplasia. 2021;26(3):297-308. PMC8566418, F2
Candidate Homo sapiens genes, from OCR of the figure and alias matching: PGR, GREB1, TFF1, SRC, TF, TSKU, HSPB8
Candidate Mus musculus genes, from OCR of the figure and alias matching: Pgr, Greb1, Tff1, Src, Tsku, Hspb8

Caption: ERα signaling pathways. Schematic representation of the genomic pathway and the MISS pathway associated with E2-induced ERα signaling. Abbreviations: S118p, Serine 118 phosphorylated ERα; Co-Reg, co-regulators; TF, transcription factors
